MNXR134705: reaction in the MetaNetX namespace

Reaction: Urdamycin F + 3 dTDP = 2 dTDP-beta-L-rhodinose + dTDP-beta-D-olivose + Urdamycinone F
Not balanced or not checked.

The same reaction in each source database:
- ModelSEED rxn04499: Urdamycinone F + dTDP-beta-D-olivose + 2 dTDP-beta-L-rhodinose = 3 dTDP + Urdamycin F
